Pathway figure: Mincle- and Dectin-1-mediated signalling in response to mycobacteria
Paper: The Role of Syk/CARD9-Coupled C-Type Lectin Receptors in Immunity to Mycobacterium tuberculosis Infections. Mohlopheni Jackson Marakalala, et al. Clin Dev Immunol. 2010;2010:567571. PMC3025359, Figure 1
Text mining of the figure suggests these Homo sapiens genes: SRC, SYK, MYD88, APC, CARD9, TRAF6, CD4, IRAK4

Caption: Mincle- and Dectin-1-mediated signalling in response to mycobacteria. Upon recognition of their mycobacterial ligands, Dectin-1 and Mincle signal via the Syk/CARD9 pathway for the production of inflammatory cytokines and the induction of Th1 and Th17 responses. There is also evidence that Dectin-1 signalling can cooperate with TLR2 to induce protective immunity.
